EC 2.7.7.97: 3-hydroxy-4-methylanthranilate adenylyltransferase

Reaction catalysed:
- 3-hydroxy-4-methylanthranilate + ATP + H(+) = 3-hydroxy-4-methylanthranilyl-5'-AMP + diphosphate
Other names: 4-MHA-activating enzyme; actinomycin synthase I
Comments:
- The enzyme, characterized from the bacteria Streptomyces anulatus and Streptosporangium sibiricum, activates 3-hydroxy-4-methylanthranilate, a precursor of actinomycin antibiotics and the antitumor antibiotic sibiromycin, to an adenylate form, so it can be loaded onto a dedicated aryl-carrier protein.
Class: Transferases (EC 2.-.-.-) > Transferring phosphorus-containing groups (EC 2.7.-.-) > Nucleotidyltransferases (EC 2.7.7.-)
Rhea reactions: 3-hydroxy-4-methylanthranilate + ATP + H(+) = 3-hydroxy-4-methylanthranilyl-5'-AMP + diphosphate (RHEA:24980)
Pathways recorded on its proteins:
- Antibiotic biosynthesis (2)

Swiss-Prot proteins (2 in 2 organisms):
- Streptomyces anulatus (Streptomyces chrysomallus): acmA (P80435)
- Streptosporangium sibiricum: sibE (C0LTL9)
